MIR4712 (Homo sapiens): relations recorded in Comparative Toxicogenomics Database

MIR4712 is affected by decabromodiphenyl ether [PMID 34166751]; sodium arsenite [PMID 28972549].